an oxidized AprM electron-transfer protein (cpd48856) in ModelSEED biochemistry

MetaCyc Oxidized-AprM

Formed in:
- Menaquinones + a reduced AprM electron-transfer protein <=> Menaquinols + an oxidized AprM electron-transfer protein (rxn57684)
Consumed in:
- AMP + 2 H+ + Sulfite + an oxidized AprM electron-transfer protein <=> APS + a reduced AprM electron-transfer protein (rxn59858)